STEAP1 homotrimer complex
Oryctolagus cuniculus, CORUM

OMIM:601518 Prostate cancer (PMID:27792302).

Functions: iron ion homeostasis; endocytosis
Purification: cosedimentation; chromatography technologies
Reference: PMID 27792302

Subunits (1):
- STEAP1 (STEAP family member 1): Six transmembrane epithelial antigen of the prostate 1
